per2 (ZFIN:ZDB-GENE-011220-2)
GO-CAM causal activity model. Organism: Danio rerio.

Annotated activities:
- per2 has chromatin binding [PMID 25673850]
- per2 acts causally upstream of or within negative regulation of angiogenesis [PMID 22884368]
- per2 acts causally upstream of or within circadian regulation of gene expression [PMID 29593513]
- per2 acts causally upstream of or within response to UV [PMID 7565671]
- per2 acts causally upstream of or within locomotor rhythm [PMID 24423866]
- per2 acts causally upstream of or within entrainment of circadian clock by photoperiod [PMID 16537499]
- per2 acts causally upstream of or within photoperiodism [PMID 11517315]
- per2 acts causally upstream of or within response to light stimulus [PMID 16537499]
- per2 acts causally upstream of or within positive regulation of circadian rhythm [PMID 25544291]
- per2 acts causally upstream of or within response to cold [PMID 27846817]
- per2 acts causally upstream of or within response to hydrogen peroxide [PMID 17898172]